L-aspartate 4-P-transferase (Aspartokinase, HOM3, UniProt P10869)

Organism: Saccharomyces cerevisiae S288C
EC: 2.7.2.4

Reactions catalysed:
Adenosine triphosphate + L-Aspartic acid => Adenosine diphosphate + L-Aspartyl-4-phosphate